Protein BMH2 (BMH2, YDR099W, UniProt P34730)

Organism: Saccharomyces cerevisiae S288C
General function: signal transduction involved in filamentous growth

Pathways:
Stress-activated signalling pathways: starvation test 1 (PW003483)

Gene Ontology:
Function: fungal-type cell wall chitin biosynthetic process; glycogen metabolic process; negative regulation of apoptotic process; negative regulation of ubiquitin-protein ligase activity involved in mitotic cell cycle; Ras protein signal transduction; pre-replicative complex assembly involved in nuclear cell cycle DNA replication; nucleus; cytoplasm; pseudohyphal growth; signal transduction involved in filamentous growth; DNA replication origin binding; DNA replication initiation; phosphoserine binding; ascospore formation; DNA damage checkpoint